Biosynthesis/ acquisition of pyrimidine nucleotides

Organism: Bacillus subtilis 168
Source: SubtiWiki functional category

Genes and their functions:
- cmk (BSU_22890): synthesis of CTP and dCTP
   product: cytidylate kinase (CMP, dCMP)
   EC: 2.7.4.14
   reaction: ATP + CMP => ADP + CDP (according to UniProt); ATP + dCMP => ADP + dCDP (according to UniProt)
   essential: yes
- prs (BSU_00510): phosphoribosylpyrophosphate synthesis (biosynthesis of histidine)
   product: phosphoribosylpyrophosphate synthetase
   EC: 2.7.6.1
   reaction: ATP + D-ribose 5-phosphate => 5-phospho-α-D-ribose 1-diphosphate + AMP + H+ (according to UniProt)
   effectors: subject to feedback inhibition by two end products of purine biosynthesis, adenosine 5'-diphosphate (ADP) and guanosine 5'-diphosphate (GDP) [PMID 22083279]
   localization: cytoplasm (according to UniProt)
   essential: yes
- pyrAA (BSU_15510): pyrimidine biosynthesis
   product: carbamoyl-phosphate synthetase (glutaminase subunit)
   EC: 6.3.5.5
   reaction: 2 ATP + H2O + hydrogencarbonate + L-glutamine => 2 ADP + carbamoyl phosphate + 2 H+ + L-glutamate + phosphate (according to UniProt)
- pyrAB (BSU_15520): pyrimidine biosynthesis
   product: carbamoyl-P synthetase (catalytic subunit)
   EC: 6.3.5.5
   reaction: 2 ATP + H2O + bicarbonate + L-glutamine => 2 ADP + carbamoyl-P + 2 H+ + L-glutamate + phosphate (according to UniProt)
   localization: membrane [PMID 18763711]
- pyrB (BSU_15490): pyrimidine biosynthesis
   product: aspartate carbamoyltransferase
   EC: 2.1.3.2
   reaction: carbamoyl-P + L-aspartate => H+ + N-carbamoyl-L-aspartate + phosphate (according to UniProt)
   modification: phosphorylation on Ser-303 [PMID 17218307]
- pyrC (BSU_15500): pyrimidine biosynthesis
   product: dihydroorotase
   EC: 3.5.2.3
   reaction: (S)-dihydroorotate + H2O => H+ + N-carbamoyl-L-aspartate (according to UniProt)
- pyrD (BSU_15540): pyrimidine biosynthesis
   product: dihydroorotic acid dehydrogenase (catalytic subunit)
   EC: 1.3.3.1
   reaction: (S)-dihydroorotate + NAD+ => H+ + NADH + orotate (according to UniProt)
   cofactors: FMN [PMID 11188687]
   localization: cytoplasm (according to Swiss-Prot)
- pyrE (BSU_15560): pyrimidine biosynthesis
   product: orotate phosphoribosyltransferase
   EC: 2.4.2.10
   reaction: diphosphate + orotidine 5'-phosphate => 5-phospho-α-D-ribose 1-diphosphate + orotate (according to UniProt)
- pyrF (BSU_15550): pyrimidine biosynthesis
   product: orotidine-5-phosphate decarboxylase
   EC: 4.1.1.23
   reaction: H+ + orotidine 5'-phosphate => CO2 + UMP (according to UniProt)
- pyrG (BSU_37150): pyrimidine biosynthesis
   product: CTP synthase (NH3, glutamine)
   EC: 6.3.4.2
   reaction: ATP + H2O + L-glutamine + UTP => ADP + CTP + 2 H+ + L-glutamate + phosphate (according to UniProt)
   essential: yes
- pyrH (BSU_16510): pyrimidine biosynthesis
   product: uridylate kinase
   EC: 2.7.4.22
   reaction: ATP + UMP => ADP + UDP (according to UniProt)
   localization: cytoplasm (according to Swiss-Prot)
   essential: yes
- pyrK (BSU_15530): pyrimidine biosynthesis
   product: dihydroorotic acid dehydrogenase (electron transfer subunit)
   cofactors: [2Fe-2S] cluster [PMID 29292548, 11188687]; FAD [PMID 11188687]
- pyrP (BSU_15480): uracil transport in/out via proton symport
   product: uracil permease
   localization: cell membrane [PMID 18763711]
- pyrR (BSU_15470): regulation of pyrimidine biosynthesis
   product: transcriptional termination protein with minor uracil phosphoribosyltransferase activity
   EC: 2.4.2.9
   reaction: diphosphate + UMP => 5-phospho-α-D-ribose 1-diphosphate + uracil (according to UniProt)
   effectors: UMP and UTP stimulate the RNA-binding activity of PyrR, resulting of transcription termination of the pyrR-pyrP-pyrB-pyrC-pyrAA-pyrAB-pyrK-pyrD-pyrF-pyrE operon [PMID 31100987]
- tdk (BSU_37060): biosynthesis of thymidine nucleotides
   product: thymidine kinase (ATP:thymidine)
   EC: 2.7.1.21
   reaction: ATP + thymidine => ADP + dTMP + H+ (according to UniProt)
   localization: cytoplasm (according to Swiss-Prot)
- thyA (BSU_17680): biosynthesis of thymidine nucleotides
   product: thymidylate synthase A
   EC: 2.1.1.45
   reaction: (6R)-5,10-methylene-5,6,7,8-tetrahydrofolate + dUMP => 7,8-dihydrofolate + dTMP (according to UniProt)
   localization: cytoplasm (according to Swiss-Prot)
- thyB (BSU_21820): biosynthesis of thymidine nucleotides
   product: thymidylate synthase B
   EC: 2.1.1.45
   reaction: (6R)-5,10-methylene-5,6,7,8-tetrahydrofolate + dUMP => 7,8-dihydrofolate + dTMP (according to UniProt)
   modification: phosphorylated on Arg-102 [PMID 22517742]
- tmk (BSU_00280): TTP biosynthesis
   product: thymidylate kinase
   EC: 2.7.4.9
   reaction: ATP +  dTMP => ADP +  dTDP (according to UniProt)
   localization: cytoplasm (according to UniProt)
   essential: yes
- udk (BSU_27330): UMP synthesis
   product: uridine kinase
   EC: 2.7.1.48
   reaction: ATP + uridine => ADP + H+ + UMP (according to UniProt); ATP + cytidine => ADP + CMP + H+ (according to UniProt)
- upp (BSU_36890): UMP synthesis
   product: uracil phosphoribosyltransferase
   EC: 2.4.2.9
   reaction: diphosphate + UMP => 5-phospho-α-D-ribose 1-diphosphate + uracil (according to UniProt)

Parent categories: Metabolism > Nucleotide metabolism > Biosynthesis/ acquisition of nucleotides
